Disorders of mitochondrial homeostatis, dynamics, protein import, and quality control
Organism: Homo sapiens. WikiPathways WP5504.
Classified as: mitochondrial disease pathway; disease pathway

This pathway lists several genes involved in mechanisms involved in disorders of mitochondrial homeostatis, dynamics, protein import, and quality control. This pathway was inspired by Figure 46.1 of Edition 5, Chapter 46 of the book of Blau (ISBN 9783030677268). Genes linked to a disease in this book chapter are depicted in red.

Interactions:
- AFG3L2 -> SPAX5 (dashed line)
- AFG3L2 -> SCA28 (dashed line)
- DNM1L -> DLP1 deficiency (dashed line)
- MIPEP -> COXPD31 (dashed line)
- AIFM1 -> COXPD6 (dashed line)
- PAM16 -> SMDMDM (dashed line)
- GDAP1L1 -> CMT2K (dashed line)
- GDAP1L1 -> CMT4A (dashed line)
- Mitochondrial dysfunction -> Mitophagy
- AGK -> Sengers syndrome (dashed line)
- AGK -> Cataract 38 (AR) (dashed line)
- MFF -> MFF deficiency (dashed line)
- PITRM1 -> Pitrilysin metallopeptidase 1 deficiency (dashed line)
- PITRM1 -> SCAR30 (dashed line)
- STAT2 -> IMD44 (dashed line)
- C1QBP -> COXPD33 (dashed line)
- PMPCA -> SCAR2 (dashed line)
- (AFG3L2, AIFM1, AGK, C1QBP, CLPB, CLPP, DNAJC19, GFER, HSPA9, HSPD1, HTRA2, LONP1, MIPEP, PAM16, PITRM1, PMPCA, PMPCB, SFXN4, SPG7 (LOC101930112), TIMM8A, TIMM50, TIMMDC1, XPNPEP3) -> (OPA3?, DNM1L, GDAP1L1, MFF, STAT2, TRAK1, MFN2, OPA1, SLC25A46, YME1L1, MSTO1?)
- (OPA3?, DNM1L, GDAP1L1, MFF, STAT2, TRAK1, MFN2, OPA1, SLC25A46, YME1L1, MSTO1?) -> Degradation
- CLPB -> MEGCANN (dashed line)
- PMPCB -> MMDS6 (dashed line)
- CLPP -> PRLTS3 (dashed line)
- MFN2 -> CMT2A2A (dashed line)
- MFN2 -> CMT2A2B (dashed line)
- DNAJC19 -> MGCA5 (dashed line)
- SFXN4 -> COXPD18 (dashed line)
- MSTO1 -> MMYAT (dashed line)
- SPG7 (LOC101930112) -> Paraplegin Deficiency (dashed line)
- GFER -> GFER deficiency (dashed line)
- OPA1 -> OPA1 (dashed line)
- OPA1 -> Behr syndrome (dashed line)
- TIMM8A -> MTS (dashed line)
- HSPA9 -> SIDBA4 (dashed line)
- OPA3 -> MGA3 (dashed line)
- TIMM50 -> MGCA9 (dashed line)
- TIMMDC1 -> Mitochondrial complex I deficiency (dashed line)
- HSPD1 -> HLD4 (dashed line)
- HSPD1 -> SPG13 (dashed line)
- SLC25A46 -> HMSN6B (dashed line)
- XPNPEP3 -> NPHPL1 (dashed line)
- YME1L1 -> OPA11 (dashed line)
- HTRA2 -> MGCA8 (dashed line)
- LONP1 -> CODAS (dashed line)
- TRAK1 -> Trafficking kinesin- binding protein 1 deficiency (dashed line)
- TRAK1 -> EIEE68 (dashed line)
- RTN4IP1 stimulates [CoQ biosynthesis]
- [CoQ biosynthesis] -> COQ3
- [CoQ biosynthesis] -> COQ5
- COQ3 modifies (COQ3, Biotin) (catalysed by RTN4IP1; Found in transgenic mouse model; PMID 37884807)
- USP9X stimulates PYCR3 (PMID 39075050)
- PINK1 -> PARK6 (dashed line)
- NADPH binds PYCR3 (PMID 39075050)
- PRKN -> PARK2 (dashed line)
- [Urea cycle] -> Arginine (dashed line)
- [Urea cycle] -> Ornithine (dashed line)
- Arginine -> Pyrroline-5- carboxylate (dashed line)
- Pyrroline-5- carboxylate => Proline (catalysed by PYCR1 [mitochondria], PYCR3, PYCR2 [mitochondria]; PMID 39075050)
- Proline is linked to Proline [mitochondria] (PMID 39075050)
- Proline [mitochondria] => Pyrroline-5- carboxylate [mitochondria]
- Pyrroline-5- carboxylate [mitochondria] is linked to Pyrroline-5- carboxylate (PMID 39075050)
- Ornithine -> Pyrroline-5- carboxylate (dashed line)
- PPA2 -> SCFI (dashed line)
- SACS? -> Sacsin deficiency (dashed line)
- TXN2 -> COXPD29 (dashed line)
- TMEM126A stimulates OXA1L (PMID 38199007)
- OXA1L stimulates [Inner membrane translocation insertion]
- [TCA cycle] -> Glutamate (dashed line)
- [TCA cycle] -> α-Ketoglutarate (dashed line)
- Glutamate -> Pyrroline-5- carboxylate (dashed line)
- α-Ketoglutarate -> Glutamate (dashed line)
- USP9X -> MRX99 (dashed line)
- TXNRD2 -> GCCD5 (dashed line)
- VCP -> IBMPFD1 (dashed line)
- ATAD3A -> HAYOS (dashed line)
- (UFD1, NPLOC4) modifies UFD1:NPLOC4:VCP complex (PMID 38891822)
- UFD1:NPLOC4:VCP complex -> Mitophagy regulation
- (UBXN1, SASK1) modifies VCP:UBXN1:SASK1:p47 (PLEK) complex (modified by p47 (PLEK); PMID 38891822)
- VCP:UBXN1:SASK1:p47 (PLEK) complex modifies (MFN2, MFN1) (modified by PINK1; Degradation; PMID 38891822)
- MICOS13 -> MIC13 (dashed line)
- MICOS13 -> COXPD37 (dashed line)
- TMEM126A -> OPA7 (dashed line)
- RTN4IP1 -> OPA10 (dashed line)
- MICU1 -> MPXPS (dashed line)
- UBXD1/UBXN6 modifies MCL1 (modified by VCP; Degradation; PMID 38891822)
- MCL1 -> Mitochondrial membrane potential
- VCP modifies MARCHF5 (Detachment from mitochondrial outer membrane; PMID 38891822)

Also drawn, without a connecting line: AFG3L2; MIPEP; AIFM1; PAM16; AGK; PITRM1; C1QBP; PMPCA; CLPB; PMPCB; CLPP; SFXN4; DNM1L; DNAJC19; SPG7 (LOC101930112); MFN2; PINK1; GDAP1L1; GFER; TIMM8A; MSTO1?; PRKN; MFF; HSPA9; TIMM50; OPA1; SACS?; STAT2; HSPD1; TIMMDC1; OPA3?; HTRA2; XPNPEP3; SLC25A46; TRAK1; LONP1; YME1L1; ATAD3A; TXN2; MICU1; PPA2; MICOS13; TXNRD2

Genes and proteins (61): UBXN1, OXA1L, AFG3L2, YME1L1, PYCR3, OPA3, UFD1, COQ3, AIFM1, AGK, C1QBP, CLPB, CLPP, DNAJC19, GFER, HSPA9, HSPD1, HTRA2, LONP1, MIPEP, PAM16, PITRM1, PMPCA, PMPCB, SFXN4, LOC101930112, TIMM8A, TIMM50, TIMMDC1, XPNPEP3, DNM1L, GDAP1L1, MFF, STAT2, TRAK1, MFN2, OPA1, SLC25A46, MSTO1, PINK1, PRKN, SACS, PPA2, TXN2, TXNRD2, MICU1, ATAD3A, MICOS13, RTN4IP1, TMEM126A, USP9X, VCP, COQ5, PYCR1, PYCR2, NPLOC4, PLEK, MFN1, UBXN6, MCL1, MARCHF5

Metabolites: Arginine, NADPH, Pyrroline-5- carboxylate, Proline, Biotin, Ornithine, Glutamate, α-Ketoglutarate

Linked pathways: Urea cycle; Inner membrane translocation insertion; CoQ biosynthesis; TCA cycle
Diagram labels: Mitochondrial biogenesis; Mitochondrial degradation; Fission; Protein import, sorting and processing; Filamentous mitochondria; Fragmented mitochondria; Fusion; Motility; Mitochondrial function; Phosphate metabolism; Redox metabolism; Contact site and cristae organization; Calcium uptake
Notes on components:
- NADPH: cofactor to PYCR3
- YME1L1: Not in Figure, but added in Table 46.35
- PYCR3: Active in Cytosol
- XPNPEP3: Listed as XNPEP3 in the chapter.
- RTN4IP1: also known as optic atrophy-10 (OPA10); NADPH oxidoreductase, enriched in the mitochondrial matrix of muscle tissues. DOI: https://doi.org/10.1038/s41589-023-01452-w
- RTN4IP1: "COQ3 was the most strongly biotinylated protein by RTN4IP1-TurboID, suggesting a potential involvement of RTN4IP1 in the CoQ production pathway within the mitochondria" DOI: https://doi.org/10.1038/s41589-023-01452-w
- USP9X: Ubiquitin-specific peptidase 9 X-linked
- USP9X: "Collectively, these findings suggest that USP9x regulates the proline biosynthesis pathway and the proline cycle via PYCR3, which affects PPP and mitochondrial respiration." DOI: https://doi.org/10.1038/s41420-024-02111-2
- COQ5: "Given that we identified COQ5 as part of the interactome of RTN4IP1-TurboID, it will be intriguing to further investigate whether RTN4IP1 can assist this reaction of COQ5." DOI: https://doi.org/10.1038/s41589-023-01452-w
- α-Ketoglutarate: aka 2-oxoglutaric acid
- PYCR1: Active in Cytosol
- PYCR2: Active in Cytosol
Literature for components:
- Arginine: PMID 39075050
- NADPH: PMID 39075050
- PYCR3: PMID 39075050
- Pyrroline-5- carboxylate: PMID 39075050
- Proline: PMID 39075050
- RTN4IP1: PMID 37884807
- COQ5: PMID 37884807
- Ornithine: PMID 39075050
- Glutamate: PMID 39075050
- α-Ketoglutarate: PMID 39075050
- PYCR1: PMID 39075050
- PYCR2: PMID 39075050
References:
- Pontifex CS et al. (2024) Valosin-Containing Protein (VCP): A Review of Its Diverse Molecular Functions and Clinical Phenotypes. Int J Mol Sci. PMID 38891822
- Blau, Nenad et al. (2014) Physician's Guidee to the Diagnosis, Treatment, and Follow-Up of Inherited Metabolic Diseases' Springer-Verlag Berlin Heidelberg Ed.4. ISBN 9783642403361
- Becirovic T et al. (2024) Deubiquitinase USP9x regulates the proline biosynthesis pathway in non-small cell lung cancer. Cell Death Discov. PMID 39075050
- Poerschke S et al. (2024) Identification of TMEM126A as OXA1L-interacting protein reveals cotranslational quality control in mitochondria. Mol Cell. PMID 38199007
- Park I et al. (2024) Mitochondrial matrix RTN4IP1/OPA10 is an oxidoreductase for coenzyme Q synthesis. Nat Chem Biol. PMID 37884807
- (2024) Mitochondrial matrix RTN4IP1/OPA10 is an oxidoreductase for coenzyme Q synthesis Nat Chem Biol. PMID 37884807